Regulon: SsuR regulon
Species: Corynebacterium glutamicum ATCC 13032
Database: RegPrecise 3
Biological process: Sulfur metabolism
Effector: Sulfite; Sulfate
Regulator family: ROK
Regulator locus tag: cg0012
Regulog: SsuR - Corynebacteriaceae
Regulator type: Transcription factor
Regulation mode: activator
Size: 9 genes in 4 operons
Method: comparative genomics reconstruction; positions are relative to the first gene's start codon

Regulated operons:
- ssuD-ssuC-ssuB-ssuA. Site: ATATCCAGCCCGAAAAT at -59 (score 4.7). Genes: ssuD (cg1376): Alkanesulfonate monoxygenase; ssuC (cg1377): Sulfonate ABC transporter, permease protein; ssuB (cg1379): Sulfonate ABC transporter, ATP-binding protein; ssuA (cg1380): Sulfonate ABC transporter, substrate-binding protein.
- ssuI. Site: ATATCCAATATGGAAGA at -58 (score 4.3). Genes: ssuI (cg1147): Predicted flavin-dependent reductase.
- seuA-seuB-seuC. Site: TCATTCAGGGTGAATGC at -99 (score 4.7). Genes: seuA (cg1151): Predicted monooxygenase; seuB (cg1152): Predicted monooxygenase; seuC (cg1153): Predicted monooxygenase.
- ssuD. Site: AGTTTCACGCTGGTTGA at -58 (score 4.2). Genes: ssuD (cg1156): Alkanesulfonate monoxygenase.
